DPYS (Homo sapiens): relations recorded in Recon X
Pathway Commons derived these pairs by rule from the database's reactions. Any PMIDs belong to those reactions, and may not test the pair.

DPYS catalyses a step that follows the step catalysed by DPYD [PMID 1512248, 8083224, 8221682, 8973361, 9718352, 14705962].
DPYS controls consumption of 5,6-dihydrouracil [PMID 8973361, 9718352].
DPYS controls production of N-carbamoyl-beta-alaninate [PMID 8973361, 9718352].